L-ornithine biosynthesis I

Source: MetaCyc pathway diagram

Identifier: GLUTORN-PWY

Processes:
1. acetyl-CoA + glu <=> N-acetyl-L-glutamate + coenzyme A + H+
   catalysed by: ArgA (inhibited by Zn2+, Cu2+, L-citrulline, arg, Cd2+, Hg2+, O-[L-norvalyl-5]-isourea, L-indospicine); Cgl2740; acetylglutamate synthase; ArgJ
2. ATP + N-acetyl-L-glutamate <=> N-acetylglutamyl-phosphate + ADP
   catalysed by: acetylglutamate kinase / N-acetyl-γ-glutamyl-phosphate reductase; ArgB (inhibited by arg); ArgB
3. NADPH + H+ + N-acetylglutamyl-phosphate <=> N-acetyl-L-glutamate 5-semialdehyde + NADP+ + phosphate
   catalysed by: ArgC; ArgC (inhibited by Cu2+, a sulfhydryl reagent, Fe2+, Zn2+, Mn2+, Ni2+); acetylglutamate kinase / N-acetyl-γ-glutamyl-phosphate reductase
4. glu + N-acetyl-L-glutamate 5-semialdehyde <=> 2-oxoglutarate + N-acetyl-L-ornithine
   catalysed by: AruC; ArgD; acetylornithine aminotransferase; GabT; ArgD (needs or is activated by PLP) (inhibited by Fe2+, Cu2+, a sulfhydryl reagent); AstC
5. N-acetyl-L-ornithine + H2O <=> acetate + L-ornithine
   catalysed by: ArgE; ArgE (needs or is activated by Co2+, glutathione, Zn2+, phosphate) (inhibited by Cd2+, a sulfhydryl reagent, Ni2+, NaF, L-ornithine, EDTA, acetate, Zn2+, Cu2+, N-α-acetyl-DL-norvaline)
